Organism: Homo sapiens
Source: CORUM
Cell line: HeLa cells
Purification: far western blotting; mass spectrometry studies of complexes
Reference: PMID 14527417

Subunits (10):
- CORO2A (coronin 2A): Coronin-2A
- GPS2 (G protein pathway suppressor 2): G protein pathway suppressor 2
- HDAC3 (histone deacetylase 3): Histone deacetylase 3
- KDM4A (lysine demethylase 4A): Lysine-specific demethylase 4A
- KIF11 (kinesin family member 11): Kinesin-like protein KIF11
- NCOR1 (nuclear receptor corepressor 1): Nuclear receptor corepressor 1
- TBL1X (transducin beta like 1 X-linked): F-box-like/WD repeat-containing protein TBL1X
- TBL1XR1 (TBL1X/Y related 1): F-box-like/WD repeat-containing protein TBL1XR1
- TRIM33 (tripartite motif containing 33): E3 ubiquitin-protein ligase TRIM33
- ZBTB33 (zinc finger and BTB domain containing 33): Transcriptional regulator Kaiso

Complex: KAISO-NCOR complex
In vivo, Kaiso targets the N-CoR complex to the MTA2 gene promoter in a methylation-dependent manner. The authors postulate that deacetylation of chromatin stabilizes the association of Kaiso-N-CoR with chromatin.
Functions: DNA binding; nucleus; DNA topological change; protein acetylation; protein deacetylation; negative regulation of DNA-templated transcription; chromosome organization
